MNXR156568: Short O-antigen group O:65 export

Reaction: Periplasmic lipopolysaccharide group O:65 with a short O antigen polysaccharide (MNXM1092188) [side 1] = Periplasmic lipopolysaccharide group O:65 with a short O antigen polysaccharide (MNXM1092188) [side 2]
Mass and charge balanced. Transport between compartments.
Compounds:
- Periplasmic lipopolysaccharide group O:65 with a short O antigen polysaccharide (MNXM1092188; biggM:LPS65_ST)

The same reaction in each source database:
- BiGG EX_LPS65_ST_e (Short O-antigen group O:65 export): Periplasmic lipopolysaccharide group O:65 with a short O antigen polysaccharide [model boundary] = Periplasmic lipopolysaccharide group O:65 with a short O antigen polysaccharide [extracellular]
- BiGG LPS65TST (Short O-antigen group O:65 periplasmic translocase via ABC transporter): Periplasmic lipopolysaccharide group O:65 with a short O antigen polysaccharide [extracellular] = Periplasmic lipopolysaccharide group O:65 with a short O antigen polysaccharide [periplasm]
